MNXR203056: reaction in the MetaNetX namespace

Reaction: 2 Fe(II)-[cytochrome c] (MNXM1090057) + formate (MNXM39) = 2 Fe(III)-[cytochrome c] (MNXM1090881) + formaldehyde (MNXM1364673) + H2O (WATER)
Not balanced or not checked.

The same reaction in each source database:
- Rhea 79539: 2 Fe(III)-[cytochrome c] + formaldehyde + H2O = 2 Fe(II)-[cytochrome c] + formate + 3 H(+)
